sulfoethylcysteine (cpd15904) in ModelSEED biochemistry

formula C5H10NO5S2, charge -1, mass 228.0; SMILES [NH3+][C@@H](CSCCS(=O)(=O)[O-])C(=O)[O-]; InChIKey BVNVKGQFBDNXFU-BYPYZUCNSA-M

Synonyms: S-(2-sulfoethyl)cysteine

MetaCyc CPD-467; BiGG sec

Formed in:
- NADH + 2 H+ + 2-(sulfomethyl)thiazolidine-4-carboxylic acid <=> NAD + sulfoethylcysteine (rxn10598)
- H+ + 2-(sulfomethyl)thiazolidine-4-carboxylic acid + Donor-H2 <=> sulfoethylcysteine + Acceptor (rxn20686)
Consumed in:
- H2O + sulfoethylcysteine <=> NH3 + Pyruvate + CoM (rxn10479)